References for The Botulinum and Tetanus Toxin (BTT) Family (TC 1.C.8)
============================================================

Binz, T., H. Kurazono, M. Wille, J. Frevert, K. Wernars and H. Niemann (1990). The complete sequence of botulinum neurotoxin type A and comparison with other clostridial neurotoxins. J. Biol. Chem. 265: 9153-9158.
Binz, T., J. Blasi, S. Yamasaki, A. Baumeister, E. Link, T.C. Südhof, R. Jahn and H. Niemann (1994). Proteolysis of SNAP-25 by types E and A botulinal neurotoxins. J. Biol. Chem. 269: 1617-1620.
Blanke, S.R. (2006). Portals and pathways: principles of bacterial toxin entry into host cells. Microbe 1: 26-31.
Chai, Q., J.W. Arndt, M. Dong, W.H. Tepp, E.A. Johnson, E.R. Chapman, and R.C. Stevens. (2006). Structural basis of cell surface receptor recognition by botulinum neurotoxin B. Nature 444: 1096-1100.
Fairweather, N.F., V.A. Lyness, D.J. Pickard, G. Allen and R.O. Thomson (1986). Cloning, nucleotide sequencing, and expression of tetanus toxin fragment C in Escherichia coli. J. Bacteriol. 165: 21-27.
Fischer, A., S. Sambashivan, A.T. Brunger, and M. Montal. (2012). Beltless Translocation Domain of Botulinum Neurotoxin A Embodies a Minimum Ion-conductive Channel. J. Biol. Chem. 287: 1657-1661.
Förstner, P., F. Bayer, N. Kalu, S. Felsen, C. Förtsch, A. Aloufi, D.Y. Ng, T. Weil, E.M. Nestorovich, and H. Barth. (2014). Cationic PAMAM dendrimers as pore-blocking binary toxin inhibitors. Biomacromolecules 15: 2461-2474.
Gupta, L.K., J. Molla, and A.A. Prabhu. (2023). Story of Pore-Forming Proteins from Deadly Disease-Causing Agents to Modern Applications with Evolutionary Significance. Mol Biotechnol. [Epub: Ahead of Print]
Jin, R., A. Rummel, T. Binz, and A.T. Brunger. (2006). Botulinum neurotoxin B recognizes its protein receptor with high affinity and specificity. Nature 444: 1092-1095.
Kumaran, D., S. Eswaramoorthy, W. Furey, J. Navaza, M. Sax, and S. Swaminathan. (2009). Domain organization in Clostridium botulinum neurotoxin type E is unique: its implication in faster translocation. J. Mol. Biol. 386: 233-245.
Lacy, D.B. and R.C. Stevens (1998). Unraveling the structures and modes of action of bacterial toxins. Curr. Opin. Struct. Biol. 8: 778-784.
Lacy, D.B. and R.C. Stevens (1999). Sequence homology and structural analysis of the clostridial neurotoxins. J. Mol. Biol. 291: 1091-1104.
Lacy, D.B., W. Tepp, A.C. Cohen, B.R. DasGupta and R.C. Stevens (1998). Crystal structure of botulinum neurotoxin type A and implications for toxicity. Nature Struct. Biol. 5: 898-902.
Lai, B., R. Agarwal, L.D. Nelson, S. Swaminathan, and E. London. (2010). Low pH-induced pore formation by the T domain of botulinum toxin type A is dependent upon NaCl concentration. J. Membr. Biol. 236: 191-201.
Lalaurie, C.J., A. Splevins, T.S. Barata, K.A. Bunting, D.R. Higazi, M. Zloh, V.A. Spiteri, S.J. Perkins, and P.A. Dalby. (2022). Elucidation of critical pH-dependent structural changes in Botulinum Neurotoxin E. J Struct Biol 214: 107876. [Epub: Ahead of Print]
Lam, K.H., K. Perry, C.B. Shoemaker, and R. Jin. (2020). Two VHH Antibodies Neutralize Botulinum Neurotoxin E1 by Blocking Its Membrane Translocation in Host Cells. Toxins (Basel) 12:.
Mao, Q.Y., S. Xie, L.L. Wu, R.L. Xiang, and Z.G. Cai. (2020). Aberrantly expressed lncRNAs and mRNAs after botulinum toxin type A inhibiting salivary secretion. Oral Dis. [Epub: Ahead of Print]
Montal, M. (2009). Translocation of botulinum neurotoxin light chain protease by the heavy chain protein-conducting channel. Toxicon 54: 565-569.
Neumeyer, T., B. Schiffler, E. Maier, A.E. Lang, K. Aktories, and R. Benz. (2008). Clostridium botulinum C2 toxin. Identification of the binding site for chloroquine and related compounds and influence of the binding site on properties of the C2II channel. J. Biol. Chem. 283(7): 3904-3914.
Oh, K.J., H. Zhan, C. Cui, C. Altenbach, W.L. Hubbell and R.J. Collier (1999). Conformation of the diphtheria toxin T domain in membranes: a site-directed spin-labeling study of the TH8 helix and TL5 loop. Biochemistry 38: 10336-10343.
Pellizzari, R., O. Rossetto, G. Schiavo and C. Montecucco (1999). Tetanus and botulinum neurotoxins: mechanism of action and therapeutic uses. Phil. Trans. R. Soc. Lond. B 354: 259-268.
Perkins, M.L., M. Schuetz, F. Unda, K.T. Chen, M.B. Bally, J.A. Kulkarni, Y. Yan, J. Pico, S.D. Castellarin, S.D. Mansfield, and A.L. Samuels. (2022). Monolignol export by diffusion down a polymerization-induced concentration gradient. Plant Cell 34: 2080-2095.
Pirazzini, M., O. Rossetto, P. Bolognese, C.C. Shone, and C. Montecucco. (2011). Double anchorage to the membrane and intact inter-chain disulfide bond are required for the low pH induced entry of tetanus and botulinum neurotoxins into neurons. Cell Microbiol 13: 1731-1743.
Popoff MR. and Bouvet P. (2013). Genetic characteristics of toxigenic Clostridia and toxin gene evolution. Toxicon. 75:63-89.
Swaminathan, S. (2011). Molecular structures and functional relationships in clostridial neurotoxins. FEBS J. 278: 4467-4485.
Tan, X., C.C. Zhang, J.S. Lu, Z.Y. Li, B.L. Li, X.Y. Liu, Y.Z. Yu, and Q. Xu. (2023). Biology activity and characterization of the functional L-HN fragment derivative of botulinum neurotoxin serotype E. Anaerobe 82: 102764. [Epub: Ahead of Print]